Ritodrine
Ovis aries, Comparative Toxicogenomics Database, MeSH D012312

Effects on cell and tissue processes:
- Ephedrine inhibits the reaction [[Lidocaine co-treated with Ritodrine] results in decreased regulation of blood pressure], in Cardiovascular System (PMID 8017645)
- Phenylephrine inhibits the reaction [[Lidocaine co-treated with Ritodrine] results in decreased regulation of blood pressure], in Cardiovascular System (PMID 8017645)
- [Ritodrine co-treated with Lidocaine] results in decreased regulation of blood pressure, in Cardiovascular System (PMID 8017645)
- [Ritodrine co-treated with Lidocaine] results in decreased regulation of heart rate, in Heart (PMID 8017645)
- Ritodrine results in increased regulation of heart rate, in Heart (PMID 8017645)
